Variant codes:
Bacteria could have different combinations of two general types of NiR and three main types of NaR. At least 20 different functional variants of NiR/NaR patterns have been observed in available bacterial genomes. For simplicity we noted thre major variants:

1. Only Nitrite reductases (NiR) of any kind
2. Only Nitrate reductases (NaR) of any kind
3. Both Nitrate and nitrite reductases (Nir and NaR) of any kind
-1. No NiR and NaR

Nitrogen is an essential element for living organisms. Inter-conversion of nitrogen species between a number of redox states (+5 to -3) forms the biogeochemical nitrogen cycle which has multiple environmental impacts and industrial applications [1]. Inorganic nitrogen oxides should be first reduced to ammonium, which can be further incorporated into organic nitrogen using glutamine synthase. Diazotrophic prokaryota possess nitrogenase genes and are able to fix molecular nitrogen from the atmosphere.
On the other hand, bacteria can obtain metabolic energy by redox processes utilizing soluble nitrogen oxides, nitrate and nitrite, as terminal respiratory oxidants in oxygen limiting conditions. Two dissimilar pathways of nitrate respiration, ammonification and denitrification, involve formation of a common intermediate, i.e. nitrite, but end in different products, ammonia and gaseous nitrogen oxides (NO or N2O) or dinitrogen, respectively (Fig. 1).
Autotrophic nitrification is a two-step process of an oxidative conversion of ammonia to nitrite via hydroxylamine, carried out by ammonia-oxidizing bacteria, and the further oxidation of nitrite to nitrate, performed by nitrite-oxidazing chemolithoautotrophic bacteria.
Finally, the cell should be able to detoxify the exogenously/metabolically produced NO and reactive nitrogen species.

At the first step, nitrite is formed by one of three different types of nitrate reductases: soluble assimilatory NAS, membrane-associated respiratory NAR, and periplasmic dissimilatory NAP [2, 3].
NAS is located in the cytoplasmic compartment and participates in nitrogen assimilation (termed NaRas here).
NAR is usually a three-subunit complex anchored to the cytoplasmic face of the membrane with its active site located in the cytoplasmic compartment and is involved in anaerobic nitrate respiration.
NAP is a two-subunit complex, located in the periplasmic compartment, that is coupled to quinol oxidation via a membrane anchored tetraheme cytochrome.
The members of all three classes of enzymes bind the bis-molybdopterin guanine dinucleotide cofactor at the active site, but they differ markedly in the number and nature of cofactors used to transfer electrons to this site. Analysis of prokaryotic genomes reveals that the different nitrate reductases are phylogenetically widespread.

The next step of ammonification is conversion of nitrite into ammonia by either membrane-bound respiratory cytochrome c nitrite reductase NrfA or by one of the three different cytoplasmic assimilatory NiR isoenzymes.
In e- and d-proteobacteria, NrfA forms a stable complex with the transmembrane component NrfH, whereas in g-proteobacteria, NrfH is thought to be replaced by the nrfBCD gene products [4].
Among soluble NiRs, most widely distributed is a siroheme-containing NADPH-dependent enzyme (NirBD in E.coli).
Cyanobacteria, plants and some a-proteobacteria possess an distinct cytoplasmic NiR, which is ferredoxin-dependent [5].
Some strictly anaerobic species (i.e. clostridia), have another two-component NiR, which is not yet characterized [6].

The topological arrangements of nitrate and nitrite reductases in bacteria necessitate the synthesis of transporter proteins that carry the nitrogen oxyanions across the cytoplasmic membrane. For assimilation of nitrate (and nitrite) there are two types of uptake system known: ABC transporters that are driven by ATP hydrolysis, and secondary transporters reliant on a proton motive force, which belongs to either the nitrite/nitrate transporter family (NarK), the nitrite uptake NirC family, or the formate/nitrite transporter family [7].




ScenarioInput CompoundsOutput CompoundsPaint on MapStatus in 240292.3



Nitrogen metabolism (link to KEGG)

Literature:
[Regulation of nitrogen metabolism in gram-positive bacteria]. Doroshchuk NA Molekuliarnaia biologiia 2006 Sep-Oct17086994

These are the curators' notes on the SEED subsystem Nitrate and nitrite ammonification.